ModelSEED biochemistry: compounds

protostreptovaricin II (cpd48339): formula C37H49NO9, charge 0, mass 651.795; SMILES COc1c(C)cc2c3c1C(=O)/C(C)=C\[C@@H](C)[C@@H](O)[C@@H](C)[C@@H](O)[C@H](C)[C@H](O)[C@H](C)[C@@H](O)[C@H](C)/C=C\C=C(/C)C(=O)NC(=C(C)C3=O)C2=O; InChIKey BKIVYPUERXACBV-IPMVGKMZSA-N; MetaCyc CPD-21860; reaction: S-Adenosyl-L-methionine + protostreptovaricin I <=> S-Adenosyl-homocysteine + protostreptovaricin II (rxn60073)
decarboxylated xanthommatin (cpd48340): formula C19H12N3O6, charge -1, mass 378.32; SMILES [NH3+][C@@H](CC(=O)c1cccc2oc3cc(=O)c4[n-]ccc(=O)c4c-3nc12)C(=O)[O-]; InChIKey QNZQQJJFQFGMRM-VIFPVBQESA-M; MetaCyc CPD-24276; reaction: Xanthommatin => CO2 + decarboxylated xanthommatin (rxn59498)
demethylstreptovaricin D (cpd48342): formula C39H48NO13, charge -1, mass 738.807; SMILES CC(=O)Oc1c(C)c2c(O)c3c1C1=C(OCOC1=C(C)C3=O)/C(C)=C\[C@@H](C)[C@@H](O)[C@@H](C)[C@@H](O)[C@H](C(=O)[O-])[C@H](O)[C@H](C)[C@@H](O)[C@H](C)/C=C\C=C(/C)C(=O)N2; InChIKey QOHHXHYFJQJAIQ-SIOOQLFJSA-M; MetaCyc CPD-21883
S-3-hydroxybutanoyl-D-alanine (cpd48344): formula C7H12NO4, charge -1, mass 174.176; SMILES C[C@H](O)CC(=O)N[C@H](C)C(=O)[O-]; InChIKey BVMJUNHDYIMPBW-CRCLSJGQSA-M; MetaCyc CPD-23851
24-demethoxycarbonyl-24-methylstreptovaricin C (cpd48345): formula C39H51NO12, charge 0, mass 725.831; SMILES CC(=O)Oc1c(C)c2c(O)c3c1C1=C(OCOC1=C(C)C3=O)/C(C)=C\[C@](C)(O)[C@@H](O)[C@@H](C)[C@@H](O)[C@H](C)[C@H](O)[C@H](C)[C@@H](O)[C@H](C)/C=C\C=C(/C)C(=O)N2; InChIKey QIHHHBBJLJNMPM-MDEBSDSCSA-N; MetaCyc CPD-21897; reaction: O2 + 2 H+ + 2 Reduced-ferredoxins + 24-demethoxycarbonyl-24-methylstreptovaricin C <=> H2O + 2 Oxidized-ferredoxins + 24-demethoxycarbonyl-24methylstreptovaricin G (rxn57721)
epoxy-lycosantalene (cpd48346): formula C20H32O, charge 0, mass 288.472; SMILES CC(C)=CCCC1(C)OC1CCC1(C)C2CC3C(C2)C31C; InChIKey OQMFRPMPPVEEMJ-UHFFFAOYSA-N; MetaCyc CPD-23416
streptovaricin A (cpd48347): formula C42H53NO16, charge 0, mass 827.878; SMILES C=c1c2c(O)c3c(O)c(C)c4c(c3c1OC(C)=O)=C(OCO4)/C(C)=C\[C@](C)(O)[C@@H](O)[C@@H](C)C(OC(C)=O)[C@H](C(=O)OC)[C@H](O)[C@H](C)[C@@H](O)[C@@](C)(O)/C=C\C=C(/C)C(=O)N2; InChIKey OEWVAWKOPZAACD-IUIPKDSUSA-N; MetaCyc CPD-21849
damavaricin C (cpd48348): formula C37H47NO13, charge 0, mass 713.777; SMILES C=c1c(O)c2c3c(O)c(=C)c(c(O)c3c1O)NC(=O)/C(C)=C/C=C\[C@@H](C)[C@H](O)[C@@H](C)[C@@H](O)[C@@H](C(=O)OC)[C@H](O)[C@H](C)[C@H](O)[C@@](C)(O)/C=C(/C)C2=O; InChIKey VXHUTZZGFMLCFB-UOPIZVOHSA-N; MetaCyc CPD-21893
streptovaricin D (cpd48350): formula C40H51NO13, charge 0, mass 753.842; SMILES C=c1c2c(O)c3c(O)c(C)c4c(c3c1OC(C)=O)=C(OCO4)/C(C)=C\[C@@H](C)[C@@H](O)[C@@H](C)[C@@H](O)[C@H](C(=O)OC)[C@H](O)[C@H](C)[C@@H](O)[C@H](C)/C=C\C=C(/C)C(=O)N2; InChIKey ZFOKSFCBTPPBFN-MQFBWTOGSA-N; MetaCyc CPD-21852
4-hydroxypyrrolidin-2-one (cpd48352): formula C4H7NO2, charge 0, mass 101.105; SMILES O=C1CC(O)CN1; InChIKey IOGISYQVOGVIEU-UHFFFAOYSA-N; synonyms 4-hydroxy-2-pyrrolidone; MetaCyc CPD-23513
difructose anhydride V (cpd48353): formula C12H20O10, charge 0, mass 324.284; SMILES OC[C@H]1O[C@]2(COC[C@H]3O[C@@](O)(CO2)[C@@H](O)[C@@H]3O)[C@@H](O)[C@@H]1O; InChIKey ALLWOFYWMLLCMZ-SNOLMJLPSA-N; synonyms DFA V; alpha-D-fructofuranose beta-D-fructofuranose 1,2':2,6'-dianhydride; alpha-D-fructofuranose-beta-D-fructofuranose 2',1:2,6'-dianhydride; bis-beta-D-fructofuranose 1,2':2,6'-dianhydride; MetaCyc CPD-24818
difructose anhydride II (cpd48354): formula C12H20O10, charge 0, mass 324.284; SMILES OC[C@H]1O[C@@]2(CO[C@]3(CO)O[C@H](CO)[C@@H](O2)[C@@H]3O)[C@@H](O)[C@@H]1O; InChIKey NNHNTWLCXDPRAV-TWOHWVPZSA-N; synonyms DFA II; beta-D-fructofuranose-beta-D-fructofuranose 2',4:2,1'-dianhydride; di-beta-D-fructofuranose 2,1':2',4-dianhydride; di-beta-D-fructofuranose 2,1':4,2'-dianhydride; MetaCyc CPD-24819
lycosantalonol (cpd48355): formula C20H32O2, charge 0, mass 304.472; SMILES CC(C)=CCCC(C)(O)C(=O)CCC1(C)C2CC3C(C2)C31C; InChIKey QSUSRIKETCUEAR-UHFFFAOYSA-N; MetaCyc CPD-23417
D-allocystathionine (cpd48358): formula C7H14N2O4S, charge 0, mass 222.259; SMILES [NH3+][C@H](CSCC[C@H]([NH3+])C(=O)[O-])C(=O)[O-]; InChIKey ILRYLPWNYFXEMH-CRCLSJGQSA-N; MetaCyc CPD-22309
lycosantalene (cpd48360): formula C20H32, charge 0, mass 272.473; SMILES CC(C)=CCC/C(C)=C\CCC1(C)C2CC3C(C2)C31C; InChIKey RWQXKZBEXSHTGG-GDNBJRDFSA-N; MetaCyc CPD-23415
pyrrolomycin F1 (cpd48361): formula C11H5Br4NO2, charge 0, mass 502.782; SMILES O=C(c1cc(Br)ccc1O)c1[nH]c(Br)c(Br)c1Br; InChIKey LTKQHGHTROTART-UHFFFAOYSA-N; MetaCyc CPD-24076
pyrrolomycin J (cpd48364): formula C12H6Cl5NO2, charge 0, mass 373.45; SMILES COc1c(Cl)cc(Cl)cc1C(=O)c1[nH]c(Cl)c(Cl)c1Cl; InChIKey OPEUDILCTNZYOP-UHFFFAOYSA-N; MetaCyc CPD-24075; reaction: S-Adenosyl-L-methionine + pyrrolomycin D <=> S-Adenosyl-homocysteine + pyrrolomycin J (rxn59721)
dioxapyrrolomycin (cpd48365): formula C12H6Cl4N2O4, charge 0, mass 384.002; SMILES O=[N+]([O-])c1c([C@H]2OCOc3c(Cl)cc(Cl)cc32)[nH]c(Cl)c1Cl; InChIKey CUPRKSFMHRXAFA-NSHDSACASA-N; synonyms F42248alpha; MetaCyc CPD-24070; reaction: O2 + 2 H+ + 2 Reduced-ferredoxins + pyrrolomycin H <=> 2 H2O + 2 Oxidized-ferredoxins + dioxapyrrolomycin (rxn57388)
Pyrococcus furiosus pterin (1 N-acetylglucosamine residue) (cpd48368): formula C33H47N7O14, charge 0, mass 765.773; SMILES CC(=O)N[C@H]1[C@H](OC[C@H]2O[C@H](OC[C@@H](O)[C@@H](O)[C@@H](O)Cc3ccc(N[C@H](C)c4nc5c([O-])[nH+]c(N)nc5nc4C)cc3)[C@H](O)[C@@H]2O)O[C@H](CO)[C@@H](O)[C@@H]1O; InChIKey UKNJCKORNLASNY-FVYQUDHMSA-N; MetaCyc CPD-24459
tatiopterin 1 (cpd48369): formula C38H46N8O22P, charge -5, mass 997.796; SMILES C[C@@H](Nc1ccc(C[C@H](O)[C@H](O)[C@H](O)CO[C@H]2O[C@H](COP(=O)([O-])O[C@@H](CCC(=O)[O-])C(=O)N[C@@H](CCC(=O)[O-])C(=O)N[C@@H](CC(=O)[O-])C(=O)[O-])[C@@H](O)[C@H]2O)cc1)c1cnc2nc(N)[nH]c(=O)c2n1; InChIKey QZUKXTYVYRNLDR-VVSJFISNSA-I; MetaCyc CPD-24456
Pyrococcus furiosus pterin (2 N-acetylglucosamine residues) (cpd48371): formula C41H60N8O19, charge 0, mass 968.967; SMILES CC(=O)N[C@H]1[C@H](OC[C@H]2O[C@H](OC[C@@H](O)[C@@H](O)[C@@H](O)Cc3ccc(N[C@H](C)c4nc5c(=O)[nH]c(=N)[nH]c5nc4C)cc3)[C@H](O)[C@@H]2O)O[C@H](CO)[C@@H](O[C@@H]2O[C@H](CO)[C@@H](O)[C@H](O)[C@H]2NC(C)=O)[C@@H]1O; InChIKey MTLNXHHYRXUTGK-MFZVHKAFSA-N; MetaCyc CPD-24460
tatiopterin 0 (cpd48372): formula C33H40N7O19P, charge -4, mass 869.688; SMILES C[C@@H](Nc1ccc(C[C@H](O)[C@H](O)[C@H](O)CO[C@H]2O[C@H](COP(=O)([O-])O[C@@H](CCC(=O)[O-])C(=O)N[C@@H](CC(=O)[O-])C(=O)[O-])[C@@H](O)[C@H]2O)cc1)c1cnc2nc(N)[nH]c(=O)c2n1; InChIKey AGWYURZXJWVSJF-RXVRRASSSA-J; MetaCyc CPD-24457
Pyrococcus furiosus pterin (3 N-acetylglucosamine residues) (cpd48373): formula C49H73N9O24, charge 0, mass 1172.162; SMILES CC(=O)N[C@H]1[C@H](OC[C@H]2O[C@H](OC[C@@H](O)[C@@H](O)[C@@H](O)Cc3ccc(N[C@H](C)c4nc5c([O-])[nH+]c(N)nc5nc4C)cc3)[C@H](O)[C@@H]2O)O[C@H](CO)[C@@H](O[C@@H]2O[C@H](CO)[C@@H](O[C@@H]3O[C@H](CO)[C@@H](O)[C@H](O)[C@H]3NC(C)=O)[C@H](O)[C@H]2NC(C)=O)[C@@H]1O; InChIKey WCQOCWDFNCYXBK-WEFYIXOCSA-N; MetaCyc CPD-24461
thermopterin (cpd48374): formula C33H40N7O21P, charge -4, mass 901.687; SMILES C[C@@H](Nc1cc(O)c(C[C@H](O)[C@H](O)[C@H](O)CO[C@H]2O[C@H](COP(=O)([O-])O[C@@H](CCC(=O)[O-])C(=O)N[C@@H](CC(=O)[O-])C(=O)[O-])[C@@H](O)[C@H]2O)cc1O)c1cnc2nc(N)[nH]c(=O)c2n1; InChIKey UMVGGCOKTGKNSK-ZXDIVIMJSA-J; MetaCyc CPD-24458
pyrrolomycin A (cpd48376): formula C4H2Cl2N2O2, charge 0, mass 180.978; SMILES O=[N+]([O-])c1c[nH]c(Cl)c1Cl; InChIKey CDHAYBUDIPNGGJ-UHFFFAOYSA-N; synonyms 2,3-dichloro-4-nitro-1H-pyrrole; MetaCyc CPD-24066; reaction: 2 H+ + pyrrolomycin B <=> 4,6-dichloro-2-methylphenol + pyrrolomycin A (rxn59472)
pentanoyl phosphate (cpd48377): formula C5H9O5P, charge -2, mass 180.097; SMILES CCCCC(=O)OP(=O)([O-])[O-]; InChIKey BYQBDPSWAPQLPI-UHFFFAOYSA-L; MetaCyc CPD-23649; reaction: ATP + Valerate <=> ADP + pentanoyl phosphate (rxn58743)
cytidylyl copper-molybdenum cofactor (cpd48378): formula C22H26CuMoN9O16P2R2S4, charge -3; SMILES *N[C@@H](C[S][Cu][S][Mo]1(=[O])([O-])[S]C2=C([S]1)[C@@H]1Nc3c(nc(N)[nH]c3=O)N[C@@H]1O[C@@H]2COP(=O)([O-])OP(=O)([O-])OC[C@H]1O[C@@H](n2ccc(N)nc2=O)[C@H](O)[C@@H]1O)C(*)=O; synonyms molybdopterin-[CuSMoO2] cofactor; MetaCyc CPD-23450; reaction: L-Cysteine-Desulfurases + cytidylyl molybdenum cofactor (sulfo-dioxo) + CoxE-[CoxF-Cu+] <=> cytidylyl copper-molybdenum cofactor + a CoxE protein + a CoxF protein (rxn58138)
3-methylbutanoyl phosphate (cpd48379): formula C5H9O5P, charge -2, mass 180.097; SMILES CC(C)CC(=O)OP(=O)([O-])[O-]; InChIKey MDJJHWGUEOCBJV-UHFFFAOYSA-L; synonyms isovaleryl phosphate; MetaCyc CPD-23647; reaction: ATP + Isovaleric acid <=> ADP + 3-methylbutanoyl phosphate (rxn59976)
2,5-norbornadiene (cpd48380): formula C7H8, charge 0, mass 92.14; SMILES C1=C[C@H]2C=C[C@@H]1C2; InChIKey SJYNFBVQFBRSIB-KNVOCYPGSA-N; MetaCyc CPD-22423
2-methylbutanoyl phosphate (cpd48382): formula C5H9O5P, charge -2, mass 180.097; SMILES CCC(C)C(=O)OP(=O)([O-])[O-]; InChIKey YCWHZKPZJKLPKI-UHFFFAOYSA-L; MetaCyc CPD-23648; reaction: ATP + 2-Methylbutyrate <=> ADP + 2-methylbutanoyl phosphate (rxn57023)
sulfo-bis(guanylyl molybdopterin) cofactor (cpd48384): formula C40H44MoN20O26P4RS5, charge -4; SMILES [*][Mo]12(=[S])([S]C3=C([S]1)[C@@H]1Nc4c(nc(N)[nH]c4=O)N[C@@H]1O[C@@H]3COP(=O)([O-])OP(=O)([O-])OC[C@H]1O[C@@H](n3cnc4c(=O)[nH]c(N)nc43)[C@H](O)[C@@H]1O)[S]C1=C([S]2)[C@@H]2Nc3c(nc(N)[nH]c3=O)N[C@@H]2O[C@@H]1COP(=O)([O-])OP(=O)([O-])OC[C@H]1O[C@@H](n2cnc3c(=O)[nH]c(N)nc32)[C@H](O)[C@@H]1O; synonyms MoS(Dtpp-mGDP)2; sulfo-bis(molybdopterin guanine dinucleotide)molybdenum; sulfo-bis(molybdopterin guanine dinucleotide)molybdenum cofactor; sulfo-bis-MGD; sulfo-Mo-bis(pyranopterin guanosine dinucleotide); sulfo-Mo-bisPGD; sulfo-mo-bis(molybdopterin guanine dinucleotide); sulfo-molybdo-bis(pyranopterin guanine dinucleotide); MetaCyc CPD-23449; reaction: Donor-H2 + Persulfurated-L-cysteine-desulfurases + a [bis(guanylyl molybdopterin) cofactor chaperone]-bis(guanylyl molybdopterin) cofactor <=> H2O + Acceptor + L-Cysteine-Desulfurases + sulfo-bis(guanylyl molybdopterin) cofactor (rxn60328)
bifenthrin (cpd48386): formula C23H22ClF3O2, charge 0, mass 422.874; SMILES Cc1c(COC(=O)[C@@H]2[C@H](/C=C(\Cl)C(F)(F)F)C2(C)C)cccc1-c1ccccc1; InChIKey OMFRMAHOUUJSGP-IRHGGOMRSA-N; MetaCyc CPD-22549
D-threo-neopterin (cpd48387): formula C9H11N5O4, charge 0, mass 253.217; SMILES Nc1nc2ncc([C@@H](O)[C@H](O)CO)nc2c(=O)[nH]1; InChIKey BMQYVXCPAOLZOK-INEUFUBQSA-N; synonyms 2-amino-6-[(1R,2R)-1,2,3-trihydroxypropyl]-4,8-dihydropteridin-4-one; umanopterin; MetaCyc CPD-22632
iodinated Bolton-Hunter reagent (cpd48388): formula C13H12INO5, charge 0, mass 389.146; SMILES O=C(CCc1ccc(O)c(I)c1)On1c(O)ccc1O; InChIKey OLQDOIFJTYRJMA-UHFFFAOYSA-N; synonyms N-succinimidyl-3-(4-hydroxy-3-iodophenyl) propionate; MetaCyc CPD-22304; reaction: Ampicillin + iodinated Bolton-Hunter reagent <=> H+ + bolton and Hunter derivative of ampicillin + N-hydroxysuccinimide (rxn59956)
leporin A (cpd48389): formula C23H27NO3, charge 0, mass 365.471; SMILES C/C=C/[C@@H]1Oc2c(-c3ccccc3)cn(OC)c(=O)c2[C@@H]2[C@H]1CCC[C@H]2C; InChIKey ORZSZSIBAZFLLT-NGNDUIQYSA-N; MetaCyc CPD-25616; reaction: S-Adenosyl-L-methionine + leporin B <=> S-Adenosyl-homocysteine + leporin A (rxn58852)
N-palmitoyl-L-proline (cpd48390): formula C21H38NO3, charge -1, mass 352.536; SMILES CCCCCCCCCCCCCCCC(=O)N1CCC[C@H]1C(=O)[O-]; InChIKey XOAIXMQPJQVGRV-IBGZPJMESA-M; synonyms N-palmitoyl Pro; N-palmitoylproline; palmitoyl Pro; MetaCyc CPD-25810
N-arachidonoyl-L-aspartate (cpd48391): formula C24H35NO5, charge -2, mass 417.544; SMILES CCCCC/C=C\C/C=C\C/C=C\C/C=C\CCCC(=O)N[C@@H](CC(=O)[O-])C(=O)[O-]; InChIKey VAYGDIFQLRQKDG-UPQKDGGNSA-L; synonyms N-arachidonoylaspartate; arachidonoyl Asp; arachidonoyl aspartate; MetaCyc CPD-25773
N-arachidonoyl-L-valine (cpd48392): formula C25H40NO3, charge -1, mass 402.596; SMILES CCCCC/C=C\C/C=C\C/C=C\C/C=C\CCCC(=O)N[C@H](C(=O)[O-])C(C)C; InChIKey POHUGXZHPJSWDJ-FBDUAZINSA-M; synonyms N-(5Z,8Z,11Z,14Z)-eicosatetraenoyl-L-valine; N-(5Z,8Z,11Z,14Z)-icosatetraenoyl-L-valine; arachidonoyl Val; MetaCyc CPD-24665